Pathway analysis depicting cytokine and cytokine receptor interactions relative to position in the cellular environment
Cytokine and Cytokine Receptor Single-Nucleotide Polymorphisms Predict Risk for Non–Small Cell Lung Cancer among Women. Alison L. Van Dyke, et al. Cancer Epidemiol Biomarkers Prev. ;18(6):1829-1840. PMC3771080, Figure 1

Pathway analysis depicting cytokine and cytokine receptor interactions relative to position in the cellular environment. Interactions between genes that are expressed in the human lung and that have been shown to play a role in cancer are presented. Solid lines, direct physical interactions; dotted lines, indirect interactions. Green, pink, orange, and gray figures, cytokines; associations between those cytokine and cytokine receptor polymorphisms and lung cancer risk were found among both racial groups, Caucasians only, African-Americans only, or neither group in our study, respectively.

Automatic matches of the figure's words to Homo sapiens gene names (unchecked): IL10, IL4, IL1A, TNF, IFNG, IL1RN, IL15, TGFB1, IL6, TNFRSF10A, TNFRSF1A, IFNGR2, TGFBR1, IL15RA, IFNAR2, IL7R
